Pathway figure: Schematic illustration showing the mechanisms by which AHR+ dMφs regulate maternal-fetal tolerance in URPL pregnancies
Paper: Excessive Kynurenine Metabolism Impairs Lysosomal acidification and Triggers mtDNA Release via the AHR/CISH/ATP6V1A Axis in Decidual Macrophages Associated with Unexplained Recurrent Pregnancy Loss. Guangmin Song, et al. Int J Biol Sci. 2026;22(2). PMC12781176, F8
Text mining of the figure suggests these Homo sapiens genes: IL1B, IRF3, TBK1, CGAS, AHR, NLRP3, TLR9, BCL2, MMP2, MMP9, ATP6V1A, ARNT, CISH
Text mining of the figure suggests these Mus musculus genes: Il1b, Irf3, Tbk1, Cgas, Ahr, Nlrp3, Tlr9, Bcl2, Mmp2, Mmp9, Atp6v1a, Arnt, Cish

Caption: Schematic illustration showing the mechanisms by which AHR+ dMφs regulate maternal-fetal tolerance in URPL pregnancies. ① In URPL pregnancies, excessive levels of KYN in dMφs activate AHR-mediated transcription of CISH. ② Elevated CISH levels promote the ubiquitination and proteasomal degradation of ATP6V1A, a key subunit of the lysosomal V-ATPase complex responsible for maintaining lysosomal acidity. Loss of ATP6V1A impairs lysosomal acidification, resulting in lysosomal dysfunction. ③ This dysfunction facilitates the leakage of mtDNA into the cytosol and extracellular space. ④ Cytosolic mtDNA triggers the activation of cGAS-STING pathway, driving proinflammatory signaling and cytokine secretion from dMφs. ⑤ In parallel, extracellular mtDNA compromises trophoblast survival, migration, and invasion, thereby disrupting the immune-trophoblast interactions essential for maintaining decidual homeostasis. Collectively, the KYN-AHR-CISH-ATP6V1A axis mediates lysosomal and mitochondrial dysfunction in dMφs, contributing to a proinflammatory decidual microenvironment that may underlie the pathogenesis of URPL
